Organism: Mus musculus
Source: PhosphoSitePlus regulatory sites

Modified sites with a known effect (5):
- T38 phosphorylation: PRQERKRtQDALIVL | function: activity, induced | PMID 31311860
- K437 sumoylation: LARIRAAkSGSANAY | function: intracellular localization | note: increase in Kv4.2 surface expression | PMID 31213982
- S552 phosphorylation: VSGSHRGsVQELSTI | function: activity, induced | PMID 31311860
- T607 phosphorylation: IPTPPVTtPEGDDRP | function: activity, induced | process: neural plasticity | note: the T607D mutant effects required KChIP3 coexpression. Mutation with 3 residues mutated to D decreased the transient outward K+ current and showed higher activation voltage. ; regulates neuronal excitability and behavioral seizure strength | PMID 16251476; 32824677
- S616 phosphorylation: EGDDRPEsPEYSGGN | function: activity, induced; activity, inhibited | process: neural plasticity | PMID 16600858; 18045912; 29790931; 32209671

Protein: Kcnd2 (potassium voltage-gated channel, Shal-related family, member 2)
Protein type: Channel, potassium; Membrane protein, integral; Membrane protein, multi-pass
UniProt: Q9Z0V2
